Relations of Homo sapiens SLC35F4 in Comparative Toxicogenomics Database, through Pathway Commons

SLC35F4 is affected by Aflatoxin B2 alpha [PMID 30157460]; Resveratrol [PMID 23557933]; aflatoxin B1 [PMID 30157460]; benzo[a]pyrene [PMID 27901495]; sodium arsenite [PMID 28589171]; valproic acid [PMID 29154799].